iJN678: Starch and sucrose metabolism
Organism: Synechocystis sp. PCC 6803
12 reactions and 9 genes.

- ATP + D-Galactose → ADP + Alpha-D-Galactose 1-phosphate + H+ in the cytosol. Galactokinase (EC 2.7.1.6), no gene assigned.
- H2O + Maltose → 2 D-Glucose in the cytosol. Alpha glucosidase (EC 3.2.1.20), encoded by malQ.
- D-Glucose 1-phosphate + H+ + UTP ⇌ Diphosphate + UDPglucose in the cytosol. UTP-glucose-1-phosphate uridylyltransferase (irreversible) (EC 2.7.7.9, 2.7.7.64), no gene assigned.
- D-Fructose 6-phosphate + UDPglucose → H+ + Sucrose 6-phosphate + UDP in the cytosol. Sucrose phosphate synthase (EC 2.4.1.14), encoded by sps.
- H2O + Sucrose 6-phosphate → Phosphate + Sucrose in the cytosol. Sucrose-phosphate phosphatase (EC 3.1.3.24), encoded by slr0953.
- Branching glycogen + Phosphate → D-Glucose 1-phosphate in the cytosol. Glycogen phosphorylase (EC 2.4.1.1), encoded by glgP or glgP.
- ATP + D-Glucose 1-phosphate + H+ → ADPglucose + Diphosphate in the cytosol. Glucose-1-phosphate adenylyltransferase (EC 2.7.7.27), encoded by agp.
- ADPglucose → ADP + Glycogen + H+ in the cytosol. Glycogen synthase (ADPGlc) (EC 2.4.1.21), encoded by glgA or glgA.
- Glycogen → Branching glycogen in the cytosol. 1,4-alpha-glucan branching enzyme (glycogen -> bglycogen) (EC 2.4.1.18), encoded by glgB.
- Glycogen + Phosphate → D-Glucose 1-phosphate in the cytosol. Glycogen phosphorylase, encoded by glgB or glgP or glgP.
- ADPglucose + Glycerol 3-phosphate → ADP + 2-(beta-D-Glucosyl)-sn-glycerol 3-phosphate + H+ in the cytosol. Glucosylglycerol-phosphate synthase (EC 2.4.1.213), encoded by otsA.
- 2-(beta-D-Glucosyl)-sn-glycerol 3-phosphate + H2O → 2-(beta-D-Glucosyl)-sn-glycerol + Phosphate in the cytosol. Glucosylglycerol 3-phosphatase (EC 3.1.3.69), encoded by stpA.

Genes: glgP, glgB, agp, glgA, malQ, slr0953, sps, otsA, stpA